ZDB-PUB-181228-6
GO-CAM causal activity model. Organism: Danio rerio.

Steps, upstream to downstream:
1. DNA-binding transcription activator activity, RNA polymerase II-specific, enabled by sox3 [PMID 30588557]
   input: cyp19a1a [PMID 30588557]
   part of: regulation of transcription by RNA polymerase II (input cyp19a1a) [PMID 30588557]
   indirectly positively regulates (+) step 2 (cyp19a1a activity) [PMID 30588557]
2. activity of cyp19a1a [PMID 30588557]
   is causally upstream of, positive effect (+) ovarian follicle development [PMID 30588557]

Gene products: cyp19a1a, sox3